Pathway figure: Metformin/AMPK/ER signalling crosstalk with bromocriptine/D2R pathway in prolactinoma treatment
Paper: Metformin inhibits growth and prolactin secretion of pituitary prolactinoma cells and xenografts. Jun Gao, et al. J Cell Mol Med. 2018 Dec;22(12):6368-6379. PMC6237574, F8

Caption: Schematic representation of metformin/AMPK/ER signalling pathway and its potential crosstalk with bromocriptine/D2R pathway in prolactinoma treatment. Red arrow/line refers to regulatory relationship proposed in this study. Dashed line with question mark refers to potential AMPK‐independent pathway for BC/D2R to regulate ER expression
